MNXR198867: 1,2-dihydroxy-5-(methylthio)pent-1-en-3-one:oxygen oxidoreductase (formate-forming)

Reaction: 1,2-dihydroxy-3-keto-5-methylthiopentene (MNXM1369794) + O2 (MNXM735438) = 2 H(+) (MNXM1) + 4-methylsulfanyl-2-oxobutanoate (MNXM276) + formate (MNXM39)
Mass and charge balanced.
Compounds:
- 1,2-dihydroxy-3-keto-5-methylthiopentene (MNXM1369794; seedM:cpd11255), C6H10O3S, charge 0, SMILES CSCCC(=O)C(=O)CO
- O2 (MNXM735438; chebi:15379), O2, charge 0, SMILES O=O
- H(+) (MNXM1; mnx:PROTON), H, charge 1, SMILES [H+]
- 4-methylsulfanyl-2-oxobutanoate (MNXM276; chebi:16723), C5H7O3S, charge -1, SMILES CSCCC(=O)C(=O)[O-]
- formate (MNXM39; chebi:15740), CHO2, charge -1, SMILES [H]C(=O)[O-]
EC numbers: 1.13.11.54 (acireductone dioxygenase (Fe(2+)-requiring))

The same reaction in each source database:
- ModelSEED rxn05092 (1,2-dihydroxy-5-(methylthio)pent-1-en-3-one:oxygen oxidoreductase (formate-forming); (formate-forming); 1,2-dihydroxy-3-keto-5-methylthiopentene dioxygenase (2-keto-4-methylthiobutyrate); 1,2-dihydroxy-5-(methylthio)pent-1-en-3-one:oxygen oxidoreductase; 2-hydroxy-3-keto-5-thiomethylpent-1-ene dioxygenase (ambiguous); ARD'; E-2'; E-3 dioxygenase; R07364; acireductone dioxygenase (ambiguous); acireductone dioxygenase [iron(II)-requiring]): O2 + 1,2-dihydroxy-3-keto-5-methylthiopentene = Formate + 2 H+ + 4-methylthio 2-oxobutyrate
- ModelSEED rxn32462 (1,2-dihydroxy-5-(methylthio)pent-1-en-3-one:oxygen oxidoreductase; (formate-forming); 1,2-dihydroxy-3-keto-5-methylthiopentene dioxygenase (2-keto-4-methylthiobutyrate); 1,2-dihydroxy-5-(methylthio)pent-1-en-3-one:oxygen oxidoreductase (formate-forming); 2-hydroxy-3-keto-5-thiomethylpent-1-ene dioxygenase (ambiguous); ARD'; E-2'; E-3 dioxygenase; acireductone dioxygenase (ambiguous); acireductone dioxygenase [iron(II)-requiring]; rxn1033_m): O2 + 1,2-dihydroxy-3-keto-5-methylthiopentene = Formate + 2 H+ + 4-methylthio 2-oxobutyrate
